Protein: Ms4a2 (membrane spanning 4-domains A2)
Species: Rattus norvegicus
Database: PhosphoSitePlus regulatory sites
Protein type: Membrane protein, integral; Membrane protein, multi-pass; Receptor, misc.
UniProt: P13386

Modified sites with a known effect (3):
- Y218 phosphorylation: KVPDDRLyEELHVYS | function: molecular association, regulation | protein binding: GRB2 (induced); SHIP (induced); Syk (induced); SHC1 (induced); SHP-1 (induced) | note: SHIP binding is senstive to the presence of Syk. | PMID 17365510
- Y224 phosphorylation: LYEELHVySPIYSAL | function: molecular association, regulation | protein binding: GRB2 (induced); SHIP (induced); Syk (induced); SHC1 (induced); SHP-1 (induced) | note: SHIP binding is senstive to the presence of Syk. | PMID 17365510
- Y228 phosphorylation: LHVYSPIySALEDTR | function: molecular association, regulation | protein binding: GRB2 (induced); SHIP (induced); Syk (induced); SHC1 (induced); SHP-1 (induced) | note: SHIP binding is senstive to the presence of Syk. | PMID 17365510
